Pathway figure: Signaling pathway analysis for Amphetamine, a stimulant with addiction
Paper: Insight of Captagon Abuse by Chemogenomics Knowledgebase-guided Systems Pharmacology Target Mapping Analyses. Nan Wu, et al. Sci Rep. 2019;9:2268. PMC6381188, Figure 2

Caption: Signaling pathway analysis for Amphetamine, a stimulant with addiction. On one way, Amphetamine inhibits the VMAT2 to transport dopamine into synaptic vesicles. On the other, Amphetamine binds with TAAR1 and then increase the phosphorylation of DAT, which release more dopamine into the synaptic cleft. D1 receptor on the postsynaptic membrane and the following signaling transduction are activated to lead to the addiction factor FosB accumulation.
